Organism: Homo sapiens

Regulation collected from pathway and interaction resources:
- SRPK1 (SRSF protein kinase 1) activates [this gene product] [BioGRID, HINT, HPRD, InnateDB, IntAct, PhosphoPoint, Wang; PMID 12417631, 23602568, 32707033, 33961781, 9472028]
- GSK3B (Glycogen synthase kinase-3 beta) activates [this gene product] [NetworKIN, SPIKE, Wang; PMID 17570479, 17145710, 17353931]
- SRSF2 (Serine/arginine-rich splicing factor 2) activates [this gene product] [HPRD, SPIKE, Wang; PMID 8261509, 16713569]
- CDK2 (Cyclin-dependent kinase 2) acts on [this gene product] [HPRD, PhosphoSite, iPTMnet, phosphoELM; PMID 33811140]
- FUS (RNA-binding protein FUS) activates [this gene product] [SIGNOR; PMID 26124092]
- MAPK8 (Mitogen-activated protein kinase 8) activates [this gene product] [NetworKIN, PhosphoNetworks, Wang; PMID 17570479]
- PRKD2 (Serine/threonine-protein kinase D2) acts on [this gene product] [PhosphoPoint, SPIKE; PMID 15231748]
- Signalling regulators without a cited paper, each activates [this gene product]: AKT1, MAPK9, PRKCZ, WEE1 [PhosphoNetworks, Wang]; CLK1 [PhosphoNetworks, PhosphoSite, Wang]; MAP3K7, NEK6, U2AF1, U2AF2 [Wang]
- Phosphorylation at Ser226 by CLK1 [PhosphoSite]; CDK2 [HPRD, PhosphoSite, phosphoELM]
- Binding partners, no direction known: APP [HINT, InnateDB; PMID 21244100, 21832049]; CEP63 [HINT, SPIKE; PMID 35709258, 17145710]; CLK2 [HINT, HuRI, InnateDB, IntAct, Lit-BM-17; PMID 33961781, 21988832, 32296183]; DDX17 [BioGRID, HPRD; PMID 12193588]; GEMIN2 [HINT, HPRD; PMID 26828962, 33961781, 9447963]; NUDT21 [BioGRID, HPRD, SPIKE; PMID 14561889, 16713569]; PRPF40A [HPRD, SPIKE; PMID 15231748, 16713569]; RNF11 [HPRD, SPIKE; PMID 15231748]; RNPS1 [HINT, IntAct, SPIKE; PMID 17353931, 26496610, 33961781, 17145710]; SCAF11 [HPRD, SPIKE; PMID 9447963, 16713569]; SKIL [HPRD, SPIKE; PMID 15231748]; SMAD1 [HPRD, SPIKE; PMID 15231748]; SMAD2 [HPRD, SPIKE; PMID 15231748]; SMAD3 [HPRD, SPIKE; PMID 15231748]; SMAD4 [HPRD, SPIKE; PMID 15231748]; SMAD5 [HPRD, SPIKE; PMID 15231748]; SMAD9 [HPRD, SPIKE; PMID 15231748]; SMN1 [DIP, HINT, IntAct; PMID 26828962, 19928837, 33961781, 35271311]; SMURF2 [HPRD, SPIKE; PMID 15231748]; SNRPA [HINT, Wang; PMID 33961781, 35271311]; SNRPB [HINT, Wang; PMID 19325628, 25555158, 26828962, 30975767, 33446560, 33961781, 35271311, 38196034, 38778104]; SNRPB2 [HINT, Wang; PMID 33961781, 35271311]; SNRPC [BioGRID, HINT, HPRD, Wang; PMID 9826776, 25555158, 30975767, 33961781, 35271311, 38196034]; SNRPD1 [HINT, Wang; PMID 21113136, 25555158, 26828962, 30975767, 33446560, 33961781, 38196034, 38778104]; SNRPD2 [HINT, Wang; PMID 21113136, 25555158, 26828962, 30975767, 33446560, 33961781, 35271311, 38196034, 38778104]; SNRPD3 [HINT, Wang; PMID 19325628, 25555158, 26828962, 30975767, 33446560, 33961781, 38196034, 38778104]; SNRPE [HINT, Wang; PMID 25555158, 26828962, 30975767, 33446560, 33961781, 38196034, 38778104]; SNRPG [HINT, Wang; PMID 25555158, 26828962, 30975767, 33446560, 33961781, 38196034, 38778104]; SRPK2 [HINT, InnateDB, IntAct, Lit-BM-17; PMID 23602568, 32707033, 33961781, 9472028, 22365833, 26167880]; SRSF1 [HINT, HPRD, IntAct, Lit-BM-17; PMID 18559666, 33961781, 9685421, 9799243]
- Binding partners, no direction known: SRSF10 [HINT, HPRD; PMID 14765198, 33961781]; WBP4 [DOMINO, SPIKE; PMID 16055720]; ZRANB2 [HPRD, Lit-BM-17; PMID 11448987]

Intercellular roles and location: intracellular
NetPath pathways: T Cell Receptor (TCR)

Target: SNRNP70
Identifier: P08621
Protein name: U1 small nuclear ribonucleoprotein 70 kDa